Organism: Homo sapiens
Source: PhosphoSitePlus regulatory sites

Modified sites with a known effect (1):
- K102 sumoylation: VCEQKLLkGEGPKTS | domain Lipocalin | function: intracellular localization | process: transcription, induced | note: translocates from ER to the nucleus | PMID 21998312

Protein: CRABP2 (cellular retinoic acid binding protein 2)
Protein type: Nuclear receptor co-regulator
UniProt: P29373
